Mitochondrial pathway: TIM22 carrier pathway
Species: Homo sapiens
Database: MitoCarta3.0 (Rath et al. 2021, PMID:33174596)
Parent terms: is a Protein import and sorting

Members (3):
- AGK (acylglycerol kinase): (inner membrane)
- TIMM22 (translocase of inner mitochondrial membrane 22): (inner membrane)
- TIMM29 (translocase of inner mitochondrial membrane 29): (inner membrane)
